Putative lipoyltransferase 2, mitochondrial (gene LIPT2, UniProt A6NK58, HMDBP11531, locus 11q13.4); also called Lipoate-protein ligase B, Lipoyl/octanoyl transferase, Octanoyl-[acyl-carrier-protein]-protein N-octanoyltransferase

Organism: Homo sapiens
Type: enzyme
EC: 2.3.1.181
Location: Mitochondrion (Potential)
General function: Involved in catalytic activity
Specific function: Catalyzes the transfer of endogenously produced octanoic acid from octanoyl-acyl-carrier-protein onto the lipoyl domains of lipoate-dependent enzymes. Lipoyl-ACP can also act as a substrate although octanoyl-ACP is likely to be the physiological substrate
Domains: BPL_LipA_LipB (PF03099)

Associated metabolites:
N(6)-(Octanoyl)lysine

Gene Ontology:
Component: cell part; cytoplasm; intracellular part
Function: octanoyltransferase activity; catalytic activity; transferase activity; transferase activity, transferring acyl groups; transferase activity, transferring acyl groups other than amino-acyl groups; acyltransferase activity
Process: cofactor metabolic process; lipoic acid metabolic process; lipoic acid biosynthetic process; lipoate biosynthetic process; metabolic process; protein modification process; macromolecule modification; macromolecule metabolic process; coenzyme metabolic process; cellular metabolic process

References:
PMID 16554811